Reaction: orotate + 6-decylubiquinol = (S)-dihydroorotate + 6-decylubiquinone
Mass and charge balanced.
Compounds:
- orotate (MNXM235; chebi:30839), C5H3N2O4, charge -1, SMILES O=C1C=C(C(=O)[O-])NC(=O)N1
- 6-decylubiquinol (MNXM4413; chebi:52021), C19H32O4, charge 0, SMILES CCCCCCCCCCC1=C(C)C(O)=C(OC)C(OC)=C1O
- (S)-dihydroorotate (MNXM252; chebi:30864), C5H5N2O4, charge -1, SMILES O=C1C[C@@H](C(=O)[O-])NC(=O)N1
- 6-decylubiquinone (MNXM4414; chebi:52020), C19H30O4, charge 0, SMILES CCCCCCCCCCC1=C(C)C(=O)C(OC)=C(OC)C1=O

The same reaction in each source database:
- SABIO-RK: L-Dihydroorotate + Decylubiquinone = Orotate + Decylubiquinol

Names: dihydroorotate dehydrogenase (quinone); dihydroorotate oxidase (fumarate)
EC numbers: 1.3.5.2 (dihydroorotate dehydrogenase (quinone)); 1.3.98.1 (dihydroorotate oxidase (fumarate))
Source identifiers: SABIO-RK 7836
MetaNetX MNXR133510
